Organism: Homo sapiens
Source: miRTarBase
Content: experimentally tested microRNA to target interactions; genes are those of the organism named

Weak evidence from HITS-CLIP, PMID 19536157 (3):
- PCYOX1L (prenylcysteine oxidase 1 like)
- SLC22A12 (solute carrier family 22 member 12)
- VCPIP1 (valosin containing protein interacting protein 1)

Weak evidence from HITS-CLIP, PMID 21572407 (1):
- TRPV2 (transient receptor potential cation channel subfamily V member 2)

Weak evidence from HITS-CLIP, PMID 23313552 (2):
EEIG2 MNT

Weak evidence from HITS-CLIP, PMID 23824327 (7):
- ZSCAN16 (zinc finger and SCAN domain containing 16)
- DVL1 (dishevelled segment polarity protein 1)
- FAM124A (family with sequence similarity 124 member A)
- BBS1 (Bardet-Biedl syndrome 1)
- RCAN1 (regulator of calcineurin 1)
- ADAT1 (adenosine deaminase tRNA specific 1)
- SMOC2 (SPARC related modular calcium binding 2)

Weak evidence from PAR-CLIP, PMID 20371350 (3):
FLVCR1, PLXNA4, SKI

Weak evidence from PAR-CLIP, PMID 21572407 (2):
- MRPL18 (mitochondrial ribosomal protein L18)
- SLX4 (SLX4 structure-specific endonuclease subunit)

Weak evidence from PAR-CLIP, PMID 22012620 (3):
- CD93 (CD93 molecule)
- PDCL (phosducin like)
- SENP3 (SUMO specific peptidase 3)

Weak evidence from PAR-CLIP, PMID 22100165 (3):
HES2, LINC00598, WIPF1

Weak evidence from PAR-CLIP, PMID 22291592 (1):
PPP1R3G

Weak evidence from PAR-CLIP, PMID 23446348 (5):
QKI CPM CRKL ZNF783 ZNF268

Weak evidence from PAR-CLIP, PMID 23592263 (6):
EMID1 RNF111 RXRB ZBTB5 ZFYVE9 ZNF317

Weak evidence from PAR-CLIP, PMID 26701625 (4):
- EREG (epiregulin)
- ISCU (iron-sulfur cluster assembly enzyme)
- KIF21B (kinesin family member 21B)
- RUSF1 (RUS family member 1)

Weak evidence from PAR-CLIP, PMID 27292025 (1):
POTED

microRNA: hsa-miR-5002-3p
